Organism: Homo sapiens
Source: DisGeNet, disease

Members (12):
- AKT1, ALAD, BAP1, CST3, CSTB, CTSL, HES1, MLLT10, NF2, PGR, PTEN, SMO

Category: Intraorbital Meningioma